Target: ITM2A
Organism: Homo sapiens
Identifier: O43736
Protein name: Integral membrane protein 2A

Regulation collected from pathway and interaction resources:
- HUNK (Hormonally up-regulated neu tumor-associated kinase) activates ITM2A [PhosphoSite, REACH, SIGNOR, Sparser; PMID 31438969]
- FOXP3 (Forkhead box protein P3) regulates transcription of ITM2A [HTRIdb; PMID 20554955]
- Phosphorylation at Thr35 by HUNK [PhosphoSite, REACH, SIGNOR, Sparser; PMID 31438969]

Intercellular roles and location: intracellular, transmembrane, transmembrane predicted